MetaCyc pathway class: Cyclitol Degradation

ModelSEED biochemistry holds 38 reactions in this class.

Broader classes: Sugar Derivative Degradation; Secondary Metabolite Degradation; Degradation/Utilization/Assimilation

Narrower classes: Phytate Degradation

Pathways whose reactions all fall in this class (6):
- A series fagopyritols biosynthesis (4 reactions)
- B series fagopyritols biosynthesis (4 reactions)
- D-myo-inositol (1,4,5)-trisphosphate degradation (3 reactions)
- phytate degradation I (14 reactions)
- phytate degradation II (8 reactions)
- UDP-α-D-glucuronate biosynthesis (from myo-inositol) (7 reactions)